Pathway: NAD(+) biosynthesis
Organism: Hydrogenobaculum sp. (strain Y04AAS1)

Class: Cofactor biosynthesis

Sub-pathway: deamido-NAD(+) from nicotinate D-ribonucleotide
Step 1 of 1: Probable nicotinate-nucleotide adenylyltransferase, gene nadD (HY04AAS1_0420), UniProt B4U7J9, EC 2.7.7.18
  nicotinate beta-D-ribonucleotide + ATP + H(+) = deamido-NAD(+) + diphosphate [RHEA:22860]
  Evidence for the pathway: by sequence model
